Curated chemical-gene interactions, Comparative Toxicogenomics Database
Organism: Sus scrofa

The compound results in increased expression of mRNA:
- AK4, ATF1, BNIP3, COX6B2, ERO1A, FASTKD5, GARS1, GCLC, GCLM, GSR, HK2, HSPA8, KDR, LRRK2, MAP3K5, MLLT11, NQO1, PMAIP1, PRDX1, PRDX6, PTGS2, RCAN1, SELENOS, SESN2, SLC7A11, SLC8B1, SQSTM1, SRXN1, UBC, UCP2 (PMID 39151877)
- HSP90B1, HSPA5 (PMID 17464326)
- ATOX1 (PMID 22585802)
- GHRH (PMID 21110139)

The compound results in decreased expression of mRNA:
- ABCB10, ACSS1, ACSS3, CASP1, CNR1, CPT1B, CYP1B1, DAO, DMPK, DUOX2, EDNRA, ERBB4, HKDC1, HSD3B1, LPIN1, MGARP, MLYCD, MTCP1, NAT8L, PDK4, PIF1, PLN, PPARGC1A, PYCARD, RAB38, SLC25A27, SOD2, STOX1, TGM2, TMEM102, TXNIP (PMID 39151877)
- COX17 (PMID 22585802)
- SST (PMID 21110139)

The compound affects the expression of mRNA:
- ASPM, MKI67, TTK (PMID 39151877)

The compound results in increased secretion of protein:
- CCNB1, IGF1 (PMID 24521407)

The compound results in increased expression of protein:
- CASP3 (PMID 39151877)

The compound results in decreased expression of protein:
- SST (PMID 21110139)

Interactions in context:
- Quercetin inhibits the reaction [the compound results in decreased expression of ABCB10 mRNA] (PMID 39151877)
- Quercetin inhibits the reaction [the compound results in decreased expression of ACSS1 mRNA] (PMID 39151877)
- Quercetin affects the reaction [the compound results in decreased expression of ACSS3 mRNA] (PMID 39151877)
- Quercetin inhibits the reaction [the compound results in increased expression of AK4 mRNA] (PMID 39151877)
- Quercetin affects the reaction [the compound affects the expression of ASPM mRNA] (PMID 39151877)
- Quercetin inhibits the reaction [the compound results in increased expression of ATF1 mRNA] (PMID 39151877)
- Quercetin inhibits the reaction [the compound results in increased expression of BNIP3 mRNA] (PMID 39151877)
- [Quercetin co-treated with the compound] results in increased expression of BUB1 mRNA (PMID 39151877)
- Quercetin inhibits the reaction [the compound results in decreased expression of CASP1 mRNA] (PMID 39151877)
- Quercetin inhibits the reaction [the compound results in increased expression of CASP3 protein] (PMID 39151877)
- Quercetin inhibits the reaction [the compound results in decreased expression of CNR1 mRNA] (PMID 39151877)
- Quercetin inhibits the reaction [the compound results in increased expression of COX6B2 mRNA] (PMID 39151877)
- Quercetin inhibits the reaction [the compound results in decreased expression of CPT1B mRNA] (PMID 39151877)
- Quercetin inhibits the reaction [the compound results in decreased expression of CYP1B1 mRNA] (PMID 39151877)
- Quercetin affects the reaction [the compound results in decreased expression of DAO mRNA] (PMID 39151877)
- Quercetin inhibits the reaction [the compound results in decreased expression of DMPK mRNA] (PMID 39151877)
- Quercetin inhibits the reaction [the compound results in decreased expression of DUOX2 mRNA] (PMID 39151877)
- Quercetin inhibits the reaction [the compound results in decreased expression of EDNRA mRNA] (PMID 39151877)
- Quercetin inhibits the reaction [the compound results in decreased expression of ERBB4 mRNA] (PMID 39151877)
- Quercetin inhibits the reaction [the compound results in increased expression of ERO1A mRNA] (PMID 39151877)
- Quercetin inhibits the reaction [the compound results in increased expression of FASTKD5 mRNA] (PMID 39151877)
- Quercetin inhibits the reaction [the compound results in increased expression of GARS1 mRNA] (PMID 39151877)
- Quercetin inhibits the reaction [the compound results in increased expression of GCLC mRNA] (PMID 39151877)
- Quercetin inhibits the reaction [the compound results in increased expression of GCLM mRNA] (PMID 39151877)
- Quercetin inhibits the reaction [the compound results in increased expression of GSR mRNA] (PMID 39151877)
- Quercetin inhibits the reaction [the compound results in increased expression of HK2 mRNA] (PMID 39151877)
- Quercetin inhibits the reaction [the compound results in decreased expression of HKDC1 mRNA] (PMID 39151877)
- Quercetin affects the reaction [the compound results in decreased expression of HSD3B1 mRNA] (PMID 39151877)
- Quercetin inhibits the reaction [the compound results in increased expression of HSPA8 mRNA] (PMID 39151877)
- Quercetin inhibits the reaction [the compound results in increased expression of KDR mRNA] (PMID 39151877)
- [Quercetin co-treated with the compound] results in increased expression of KIF11 mRNA (PMID 39151877)
- Quercetin inhibits the reaction [the compound results in decreased expression of LPIN1 mRNA] (PMID 39151877)
- Quercetin inhibits the reaction [the compound results in increased expression of MAP3K5 mRNA] (PMID 39151877)
- Quercetin inhibits the reaction [the compound results in decreased expression of MGARP mRNA] (PMID 39151877)
- Quercetin affects the reaction [the compound affects the expression of MKI67 mRNA] (PMID 39151877)
- Quercetin inhibits the reaction [the compound results in increased expression of MLLT11 mRNA] (PMID 39151877)
- Quercetin inhibits the reaction [the compound results in decreased expression of MLYCD mRNA] (PMID 39151877)
- Quercetin inhibits the reaction [the compound results in decreased expression of MTCP1 mRNA] (PMID 39151877)
- Quercetin inhibits the reaction [the compound results in decreased expression of NAT8L mRNA] (PMID 39151877)
- [Quercetin co-treated with the compound] results in increased expression of NQO1 mRNA (PMID 39151877)
- Quercetin inhibits the reaction [the compound results in increased expression of NQO1 mRNA] (PMID 39151877)
- Quercetin inhibits the reaction [the compound results in decreased expression of PDK4 mRNA] (PMID 39151877)
- Quercetin inhibits the reaction [the compound results in decreased expression of PIF1 mRNA] (PMID 39151877)
- Quercetin inhibits the reaction [the compound results in decreased expression of PLN mRNA] (PMID 39151877)
- Quercetin inhibits the reaction [the compound results in increased expression of PMAIP1 mRNA] (PMID 39151877)
- Quercetin inhibits the reaction [the compound results in decreased expression of PPARGC1A mRNA] (PMID 39151877)
- Quercetin inhibits the reaction [the compound results in increased expression of PRDX1 mRNA] (PMID 39151877)
- Quercetin inhibits the reaction [the compound results in increased expression of PRDX6 mRNA] (PMID 39151877)
- Quercetin inhibits the reaction [the compound results in increased expression of PTGS2 mRNA] (PMID 39151877)
- Quercetin inhibits the reaction [the compound results in decreased expression of PYCARD mRNA] (PMID 39151877)
- Quercetin inhibits the reaction [the compound results in decreased expression of RAB38 mRNA] (PMID 39151877)
- Quercetin inhibits the reaction [the compound results in increased expression of RCAN1 mRNA] (PMID 39151877)
- Quercetin inhibits the reaction [the compound results in increased expression of SELENOS mRNA] (PMID 39151877)
- Quercetin inhibits the reaction [the compound results in increased expression of SESN2 mRNA] (PMID 39151877)
- Quercetin inhibits the reaction [the compound results in decreased expression of SLC25A27 mRNA] (PMID 39151877)
- Quercetin inhibits the reaction [the compound results in increased expression of SLC7A11 mRNA] (PMID 39151877)
- Quercetin inhibits the reaction [the compound results in increased expression of SLC8B1 mRNA] (PMID 39151877)
- Quercetin affects the reaction [the compound results in decreased expression of SOD2 mRNA] (PMID 39151877)
- Quercetin inhibits the reaction [the compound results in increased expression of SQSTM1 mRNA] (PMID 39151877)
- Quercetin inhibits the reaction [the compound results in increased expression of SRXN1 mRNA] (PMID 39151877)
- Quercetin inhibits the reaction [the compound results in decreased expression of STOX1 mRNA] (PMID 39151877)
- Quercetin inhibits the reaction [the compound results in decreased expression of TGM2 mRNA] (PMID 39151877)
- Quercetin inhibits the reaction [the compound results in decreased expression of TMEM102 mRNA] (PMID 39151877)
- Quercetin affects the reaction [the compound affects the expression of TTK mRNA] (PMID 39151877)
- Quercetin affects the reaction [the compound results in decreased expression of TXNIP mRNA] (PMID 39151877)
- Quercetin inhibits the reaction [the compound results in increased expression of UBC mRNA] (PMID 39151877)
- Quercetin inhibits the reaction [the compound results in increased expression of UCP2 mRNA] (PMID 39151877)

Effects on cell and tissue processes:
- the compound results in decreased apoptotic process, in Ovary, Granulosa Cells (PMID 24521407)
- the compound results in increased apoptotic process, in Granulosa Cells, Cells, Cultured (PMID 39151877)
- Quercetin inhibits the reaction [the compound results in increased apoptotic process], in Granulosa Cells, Cells, Cultured (PMID 39151877)
- the compound affects ATP metabolic process, in Granulosa Cells, Cells, Cultured (PMID 39151877)
- [the compound affects ATP metabolic process] which results in decreased abundance of Adenosine Triphosphate, in Granulosa Cells, Cells, Cultured (PMID 39151877)
- Quercetin inhibits the reaction [[the compound affects ATP metabolic process] which results in decreased abundance of Adenosine Triphosphate], in Granulosa Cells, Cells, Cultured (PMID 39151877)

Compound: Copper Sulfate (MeSH D019327)
